Organism: Bacillus subtilis 168
Source: DBTBS 4.1

Genes
Genes Synonyms Direction Genome position Function COG ID
yflG
- 839735..840484 COG0024J
yflH
- 839339..839653

 

Operon evidence: RT-PCR
Reference: You C, et al. (2005)

Promoters

Binding factor Regulation Location Absolute position Binding seq.(cis-element) Experimental evidence
SigA Promoter -55:+31 840485..840570 TTTTCCCAGGTCCGTGTGTTTCCTATTTTTAAGACAGTTGTGGTAAGCTTAATCTAGATTATTTAAAAAGAAAGCGGGAATGACAG You C, et al. (2005): PE

Terminator

Terminator sequence Absolute position Position from stop codon Free energy [kcal/mol] Downstream of
GATAAACAATAAAACATGAGCCGGGCGATATGCGCCCGGCTTTCTTGATATTGTC
                   >>>>>>>>     <<<<<<<<
839311..839331
8..28
-20.0
yflH

Regulated operon: yflG-yflH
